6-O-trans-keto-mycolyl-beta-D-mannopyranosyl-1-phosphoheptaprenol (cpd26565) in ModelSEED biochemistry

formula C127H234O12P, charge -1, mass 1996.0; SMILES CCCCCCCCCCCCCCCCCCCCCCCCCCC(C(=O)OC[C@H]1O[C@H](OP(=O)([O-])OC/C=C(\C)CC/C=C(\C)CC/C=C(\C)CC/C=C(\C)CC/C=C(\C)CC/C=C(\C)CCC=C(C)C)[C@@H](O)[C@@H](O)[C@@H]1O)[C@H](O)CCCCCCCCCCCCCCCCC1CC1C(C)CCCCCCCCCCCCCCCCC(=O)C(C)CCCCCCCCCCCCCCCCC; InChIKey AZSAIEGAPPSBOH-UDBUZGKZSA-M

MetaCyc CPD1G-108

Formed in:
- C87-trans-keto-mycolate-pks13 + D-mannopyranosyl-1-phosphoheptaprenol <=> 6-O-trans-keto-mycolyl-beta-D-mannopyranosyl-1-phosphoheptaprenol + Polyketide-ACP-Proteins (rxn26612)
- C87-trans-keto-mycolate-pks13 + D-mannopyranosyl-1-phosphoheptaprenol <=> H+ + RH + 6-O-trans-keto-mycolyl-beta-D-mannopyranosyl-1-phosphoheptaprenol (rxn45122)
Consumed in:
- Trehalose 6-phosphate + 6-O-trans-keto-mycolyl-beta-D-mannopyranosyl-1-phosphoheptaprenol <=> D-mannopyranosyl-1-phosphoheptaprenol + 6-O-trans-keto-mycolyl-trehalose-6-phosphate (rxn26703)